Relations of Homo sapiens RPS6KB1 in INOH, through Pathway Commons
Pathway Commons derived these pairs by rule from the database's reactions. Any PMIDs belong to those reactions, and may not test the pair. Where INOH names a whole class, such as kinases, every member is listed, tested or not.

RPS6KB1 changes the state of AKT1 [PMID 13678960, 15996891, 16303314]; AKT2 [PMID 13678960, 15996891, 16303314]; AKT3 [PMID 13678960, 15996891, 16303314].
RPS6KB1 controls phosphorylation of AKT1 [PMID 15996891, 16303314]; AKT2 [PMID 15996891, 16303314]; AKT3 [PMID 15996891, 16303314].
RPS6KB1 has its phosphorylation controlled by MTOR [PMID 1496022, 1614535, 7489717, 7528328, 7545671, 7760801 and 318 more].
RPS6KB1 has its state changed by MTOR [PMID 1496022, 1614535, 7489717, 7528328, 7545671, 7760801 and 326 more].